C-fixation, Pentose phosphate pathway in an organism that the file does not name
Subsystem of OptFlux repository model iJK849, a genome-scale metabolic model of an organism that the file does not name. It holds 1 reaction.

1. ribulose-phosphate 3-epimerase (RPE_P)
   xu5p ⇌ ru5p  (compartment p)